Regulator: miR-325
Type: microRNA
Organism: Homo sapiens
Identifier: URS000075C2FC_9606

Targets:
miR-325 (microRNA) destabilizes LIG1 by post transcriptional regulation. PMID 39231317